HAVCR2
Type: protein
Organism: Homo sapiens
Identifier: Q8TDQ0
Protein name: Hepatitis A virus cellular receptor 2

Curated causal relations that act on it:
- ITK (Tyrosine-protein kinase ITK/TSK) up-regulates the activity of HAVCR2 by phosphorylation at Tyr265 (IRSEENIyTIEENVY).
  Evidence (PMID 17069754; Homo sapiens, HEK-293 cell): When we tested the effect of ITK on the Y265 mutant, we found a pronounced reduction of ITK-mediated tyrosine phosphorylation, suggesting that Y265 is specifically phosphorylated by ITK (Fig. 3B). Our results demonstrate that specific phosphorylation of Y265 of Tim-3 occurs in the presence of galectin-9, probably through a receptor-ligand interaction. Phosphorylation of Y265, which is situated in a highly conserved SH2 binding domain, could result in the recruitment of SH2 containing adaptor proteins and trigger downstream signalling events regulating the fate of Tim-3 expressing T-cells.